A biochemical reaction

[Equation]
L-Glutamyl-tRNA(Glu) + NADPH + H+ <=> (S)-4-Amino-5-oxopentanoate + tRNA(Glu) + NADP+

[Compounds]
NADPH (C00005, C21H30N7O17P3)
NADP+ (C00006, C21H29N7O17P3)
H+ (C00080, H)
tRNA(Glu) (C01641)
L-Glutamyl-tRNA(Glu) (C02987, C20H28N6O13PR(C5H8O6PR)n)
(S)-4-Amino-5-oxopentanoate (C03741, C5H9NO3)

[Substrate-product pairs]
NADPH / NADP+ (RC00001)
tRNA(Glu) / L-Glutamyl-tRNA(Glu) (RC00055)
L-Glutamyl-tRNA(Glu) / (S)-4-Amino-5-oxopentanoate (RC00149)

[Pathways]
Porphyrin metabolism (map00860)
Metabolic pathways (map01100)
Biosynthesis of secondary metabolites (map01110)
Microbial metabolism in diverse environments (map01120)
Biosynthesis of cofactors (map01240)

[Modules]
Heme biosynthesis, plants and bacteria, glutamate => heme (M00121)
Siroheme biosynthesis, glutamyl-tRNA => siroheme (M00846)
Heme biosynthesis, bacteria, glutamyl-tRNA => coproporphyrin III => heme (M00926)

The reaction described above: L-glutamate-semialdehyde: NADP+ oxidoreductase(L-glutamyl-tRNA(Glu)-forming)
KEGG reaction R04109

[Enzymes]
glutamyl-tRNA reductase (EC 1.2.1.70)

[Orthologs]
glutamyl-tRNA reductase (hemA, K02492): Arabidopsis HEMA2, HEMA1, HEMA3; E. coli hemA

[Cross-references]
RHEA: 12347
